One subsystem of Sco-GEM, a genome-scale metabolic model of Streptomyces coelicolor A3(2): 1 reaction and 1 gene.
The model file names no subsystems; reactions are grouped by the subsystem or pathway that their identifiers have in BiGG, VMH, KEGG or MetaCyc, so a group may be only a fragment of its pathway.

1. (-)-dehydrodiconiferyl aldehyde dehydrogenase
   (-)-dehydrodiconiferylaldehyde + H2O + NAD+ -> (-)-dehydrodiconiferylacid + 2 H+ + NADH  (cytoplasm)
   Genes: G_SCO6441 [SCO6441]

Subsystem: (-)-dehydrodiconiferyl alcohol degradation